A KEGG ortholog group

Pathways:
  Quorum sensing (map02024)

Functional classification:
  KEGG Orthology (KO) > Brite Hierarchies > Protein families: genetic information processing > Transcription factors
  Transcription factors > Prokaryotic type > Helix-turn-helix > LuxR family

This ortholog is LuxR family transcriptional regulator, quorum-sensing system regulator CciR.
KEGG ortholog K19731
Symbol: cciR

Cross-references:
  COG: COG2771

References:
  O'Grady EP et al. Reciprocal regulation by the CepIR and CciIR quorum sensing systems in Burkholderia cenocepacia. BMC Genomics 10:441 (2009) doi:10.1186/1471-2164-10-441
